alpha-D-glucosyl-3-phospho-D-glycerate phosphohydrolase
KEGG reaction R09664

Equation:
2-O-(alpha-D-Glucopyranosyl)-3-phospho-D-glycerate + H2O <=> 2-O-(alpha-D-Glucopyranosyl)-D-glycerate + Orthophosphate

Compounds:
* H2O (C00001, H2O)
* Orthophosphate (C00009, H3PO4)
* 2-O-(alpha-D-Glucopyranosyl)-3-phospho-D-glycerate (C19791, C9H17O12P)
* 2-O-(alpha-D-Glucopyranosyl)-D-glycerate (C19792, C9H16O9)

Substrate-product pairs:
* 2-O-(alpha-D-Glucopyranosyl)-3-phospho-D-glycerate / 2-O-(alpha-D-Glucopyranosyl)-D-glycerate (RC00017)

Enzymes:
* glucosyl-3-phosphoglycerate phosphatase (EC 3.1.3.85)

Cross-references:
* RHEA: 31346
